zinc hydrogenphosphate (cpd35776) in ModelSEED biochemistry

MetaCyc CPD-18501

Formed in:
- H+ [outside] + zinc hydrogenphosphate [outside] <=> H+ [inside] + zinc hydrogenphosphate [inside] (rxn46975)